N-benzyl-1-aminobenzotriazole
Mus musculus, Comparative Toxicogenomics Database, MeSH C067013

Effects on cell and tissue processes:
- N-benzyl-1-aminobenzotriazole inhibits the reaction [Phenytoin results in increased androgen metabolic process], in Brain, Microsomes (PMID 19226368)
- N-benzyl-1-aminobenzotriazole inhibits the reaction [[Phenytoin results in increased androgen metabolic process] which results in increased abundance of Hydroxytestosterones], in Brain, Microsomes (PMID 19226368)
- N-benzyl-1-aminobenzotriazole inhibits the reaction [[Phenytoin results in increased androgen metabolic process] which results in increased hydroxylation of Testosterone], in Brain, Microsomes (PMID 19226368)
- N-benzyl-1-aminobenzotriazole inhibits the reaction [Phenytoin results in increased xenobiotic metabolic process], in Liver (PMID 19903449)
- N-benzyl-1-aminobenzotriazole inhibits the reaction [[Phenytoin results in increased xenobiotic metabolic process] which results in decreased alkylation of benzyloxyresorufin], in Liver (PMID 19903449)
